MNXR149683: R06776

Reaction: 3-dimethylallyl-4-hydroxybenzoate (MNXM101966) + H(+) (MNXM1) + 3-Amino-4,7-dihydroxy-8-chlorocoumarin (MNXM5512) = Chlorobiocic acid (MNXM6208) + H2O (WATER)
Mass and charge balanced.

The same reaction in each source database:
- ModelSEED rxn04591: H+ + 3-Dimethylallyl-4-hydroxybenzoate + 3-Amino-4,7-dihydroxy-8-chlorocoumarin = H2O + Chlorobiocic acid
- ModelSEED rxn07168 (R06776): H+ + 3-Dimethylallyl-4-hydroxybenzoate + 3-Amino-4,7-dihydroxy-8-chlorocoumarin = H2O + Chlorobiocic acid
